L-glutamate biosynthesis IV

Organism: Arabidopsis thaliana
Source: AraCyc PMN 17

Identifier: GLUGLNSYN-PWY
Pathway class: L-glutamate Biosynthesis
Part of: ammonia assimilation cycle I
References: PMID 2989290, 9287019, 2570348, 8923741, 9657994

Summary:
Supporting evidence for this pathway in Arabidopsis thaliana col: This pathway is on the list of Common Viridiplantae Pathways (CVP) generated for the COMET project, which includes pathways that are thought to be present in all or most Viridiplantae species including algae. All UPP pathways are automatically imported into databases regardless of Pathologic predictions. Summary from MetaCyc: Yeast cells contain 3 pathways for the synthesis of glutamate. Two pathways are mediated by two isoforms of glutamate dehydrogenase, encoded by GDH1 and GDH3 [PMID 2989290][PMID 9287019]. The third pathway is driven by the combined activities of glutamine synthetase and glutamate synthase, encoded by GLN1 and GLT1, respectively [PMID 2570348][PMID 8923741]. Gln1p catalyzes amination of glutamate to form glutamine; Glt1p then transfers the amide group of glutamine to 2-oxoglutarate, generating two molecules of glutamate. Glutamate synthase, also referred to as GOGAT, is a trimer of three Glt1p subunits. Expression of the GLT1 gene is modulated by glutamate-mediated repression and by Gln3p/Gcn4p-mediated activation, depending upon the availability of nitrogen and glutamate in the medium. In amino acid starvation conditions, GLT1 expression is activated to a moderate degree by Gcn4p [PMID 9657994].

Steps:
1. L-glutamine + 2-oxoglutarate + NADH + H+ => 2 L-glutamate + NAD+ (EC 1.4.1.14; GLUTAMATE-SYNTHASE-NADH-RXN)
   enzyme: glutamate synthase (NADH), encoded by AT5G53460

Genes (1): GLT1
